Organism: Drosophila melanogaster

Ligands in cell-cell communication lists:
1. Gbp1: listed by FlyPhoneDB, FlyPhoneDB2; other; high rank; annotation

Receptor: mthl10
Protein name: Probable G protein-coupled receptor Mth-like 10